Organism: Homo sapiens

Regulation collected from pathway and interaction resources:
- Signalling regulators without a cited paper, each activates [this gene product]: BUB1 [PhosphoNetworks, Wang]; STK17A [Wang]

Intercellular roles and location: intracellular

Target: LAS1L
Identifier: Q9Y4W2
Protein name: Ribosomal biogenesis protein LAS1L